Cycloeucalenol cycloisomerase (CPI1, UniProt Q9M643)

Organism: Arabidopsis thaliana
EC: 5.5.1.9

Function
Converts pentacyclic cyclopropyl sterols to tetracyclic sterols.

Reactions catalysed
Cycloeucalenol => Obtusifoliol